Olfr1436 (MGI:MGI:3031270)
GO-CAM causal activity model. Organism: Mus musculus.

Annotated activities:
- Or5an10 acts causally upstream of or within G protein-coupled receptor signaling pathway [PMID 14611657]
- Or5an10 acts causally upstream of or within sensory perception of smell [PMID 14611657]
- Or5an10 has olfactory receptor activity [PMID 14611657]
Other statements:
- Or5an10 (located in membrane) [PMID 14611657]